Possible Homo sapiens genes, matched automatically to the figure's text: MAPK9, MAPK10, MAPK11, MAPK1, KRAS, NRAS, MAPK13, MAPK12, MAPK3, MAPK8, RXRA, RARA, HRAS, RARB, RARG, MAPK14

Caption: A schematic representation of RXRα phosphorylation in HCC cells. In normal hepatocytes, when the ligand (retinoid) binds to and activates RXRα, the receptor becomes able to heterodimerize with other nuclear receptors, including RAR, and then activates the expression of the target genes, which may regulate normal cell proliferation and differentiation, by binding to the specific responsive element. In HCC cells, the Ras/MAPK pathway is highly activated and phosphorylates RXRα at serine residues, thus impairing the functions of the receptor. Therefore, the accumulated p-RXRα interferes with the remaining normal RXRα, presumably, in a dominant negative manner, thereby playing a critical role in the development of HCC. L: ligand. Ub: ubiquitin.
Paper: Synergistic Effects of PPARγ Ligands and Retinoids in Cancer Treatment. Masahito Shimizu, et al. PPAR Res. 2008;2008:181047. PMC2408709, F2
Pathway figure: RXRA phosphorylation in HCC cells
